MNXR206593: reaction in the MetaNetX namespace

Reaction: 1-phosphatidyl-1D-myo-inositol 5-phosphate(3-) (MNXM1560360) + ATP (MNXM3) = phosphatidylinositol 4,5-bisphosphate (MNXM1560694) + H(+) (MNXM1) + ADP (MNXM40333)
Mass and charge balanced.
Compounds:
- 1-phosphatidyl-1D-myo-inositol 5-phosphate(3-) (MNXM1560360; vmhM:CE5101), C44H75O16P2, charge -3, SMILES CCCCC/C=C/C/C=C/C/C=C/C/C=C/CCC(=O)O[C@H](COC(=O)CCCCCCCCCCCCCCC)COP(=O)([O-])O[C@@H]1[C@@H](O)[C@H](OP(=O)([O-])[O-])[C@@H](O)[C@H](O)[C@H]1O
- ATP (MNXM3; chebi:30616), C10H12N5O13P3, charge -4, SMILES NC1=NC=NC2=C1N=CN2[C@@H]1O[C@H](COP(=O)([O-])OP(=O)([O-])OP(=O)([O-])[O-])[C@@H](O)[C@H]1O
- phosphatidylinositol 4,5-bisphosphate (MNXM1560694; vmhM:pail45p_hs), C44H74O19P3, charge -5, SMILES CCCCC/C=C/C/C=C/C/C=C/C/C=C/CCC(=O)O[C@H](COC(=O)CCCCCCCCCCCCCCC)COP(=O)([O-])O[C@H]1[C@H](O)[C@@H](O)[C@H](OP(=O)([O-])[O-])[C@@H](OP(=O)([O-])[O-])[C@@H]1O
- H(+) (MNXM1; mnx:PROTON), H, charge 1, SMILES [H+]
- ADP (MNXM40333; chebi:456216), C10H12N5O10P2, charge -3, SMILES NC1=NC=NC2=C1N=CN2[C@@H]1O[C@H](COP(=O)([O-])OP(=O)([O-])[O-])[C@@H](O)[C@H]1O

The same reaction in each source database:
- VMH RE2972G: ATP + 1-phosphatidyl-1D-myo-inositol 5-phosphate(3-) => h + ADP + phosphatidylinositol 4,5-bisphosphate
- VMH RE2972M: ATP + 1-phosphatidyl-1D-myo-inositol 5-phosphate(3-) => h + ADP + phosphatidylinositol 4,5-bisphosphate
